Relations of Homo sapiens OR13C8 in Comparative Toxicogenomics Database, through Pathway Commons
This database curates links between chemicals and genes. Its gene-to-gene pairs are inferred by rule, often only because both genes are linked to the same chemical, so the cited papers may not show a direct effect.

OR13C8 is affected by CGP 52608 [PMID 28238834]; atrazine [PMID 22378314]; benzo[a]pyrene [PMID 27901495].
OR13C8 is in a complex with RORA.